N-Myr-EAVSLKPT
Mus musculus, Comparative Toxicogenomics Database, MeSH C533725

Effects on cell and tissue processes:
- N-Myr-EAVSLKPT inhibits the reaction [Sodium Cyanide results in increased negative regulation of calcium ion transmembrane transport via high voltage-gated calcium channel], in Myocytes, Cardiac (PMID 31173149)
